Reaction class: C1a-C1c:*+*-C1a+C1a:O2a-O2a
KEGG reaction class RC03430 (atom-type changes at the reaction centre, the different atoms and the matched atoms)

## Substrate-product pairs
* 3-Hydroxy-6,7,8-trimethoxy-2-naphthoate / 3-Hydroxy-7,8-dimethoxy-6-isopropoxy-2-naphthoate

## Reactions
* 3-Hydroxy-6,7,8-trimethoxy-2-naphthoate <=> 3-Hydroxy-7,8-dimethoxy-6-isopropoxy-2-naphthoate (R11389)

## Pathways
* Biosynthesis of enediyne antibiotics (rn01059)
* Metabolic pathways (rn01100)
* Biosynthesis of secondary metabolites (rn01110)

## Orthologs
* radical SAM C-methyltransferase (K21224)
